Organism: Rattus norvegicus
Source: miRTarBase
Content: experimentally tested microRNA to target interactions; genes are those of the organism named

Repressed targets with strong evidence (7):
- Foxo3 (forkhead box O3): Immunofluorescence, Luciferase reporter assay, qRT-PCR, Western blot (site GUGUACCCCAUUAACUGUGAA, GUGUACCCCAUUAAGACAGUA); PMID 27919684
- Irak4 (interleukin-1 receptor-associated kinase 4): ELISA, Immunocytochemistry, Luciferase reporter assay, qRT-PCR, Western blot (site CUUCUAAUAUAUAGAACUGUGAG, CUUCUAAUAUAUAGAGCCGAAGG); PMID 26971344
- Ppara (peroxisome proliferator activated receptor alpha): Luciferase reporter assay, qRT-PCR, Western blot, Immunofluorescence; PMID 27351287
- Rxra (retinoid X receptor alpha): Luciferase reporter assay, qRT-PCR, Western blot (site GCUGCAGCUCGUCUGACUGUGAA); PMID 19185571
- Sfrp1 (secreted frizzled-related protein 1): Luciferase reporter assay, Western blotting, qRT-PCR; PMID 32484208
- Thrb (thyroid hormone receptor beta): Luciferase reporter assay, Northern blot, Western blot (site AGCAAAGGAAGUCACUGUGAA, AGCAAAGGAAGUCACUGUCCA); PMID 21149577
- Tlr4 (toll-like receptor 4): ELISA, Immunocytochemistry, Luciferase reporter assay, qRT-PCR, Western blot (site UUUUUACGCUGUCUUCUGUGAAA, UUCUUCCUUUCUUGUCUGUGAAC); PMID 26971344

Tested and not found to be a functional target (1):
- Trim63 (tripartite motif containing 63): Luciferase reporter assay; PMID 19574461

microRNA: rno-miR-27a-3p
